MNXR172024: anthranilate O-methyltransferase

Reaction: S-adenosyl-L-homocysteine (MNXM1102167) + H(+) (MNXM1) + o-toluate (MNXM6362) = (S)-S-adenosyl-L-methionine (MNXM1363766) + benzoate (MNXM217)
Mass and charge balanced.
EC numbers: 2.1.1.277 (anthranilate O-methyltransferase)

The same reaction in each source database:
- SABIO-RK 14114: S-Adenosyl-L-methionine + Benzoate = S-Adenosyl-L-homocysteine + Methylbenzoate
